Organism: Mus musculus
Source: TRRUST v2
Content: regulatory links found by sentence-based text mining and checked by hand

Activated targets (1):
- Ntrk1 (neurotrophic tyrosine kinase, receptor, type 1): PMID 15937222, 11245580

Transcription factor: Klf7 (Kruppel-like transcription factor 7 (ubiquitous))
